EDN3 (Homo sapiens): relations recorded in Comparative Toxicogenomics Database
Gene-to-gene relations here were derived automatically, often by joining two papers through a shared chemical. They need not mean that one gene acts on the other.

EDN3 has its expression controlled by ESR2 [PMID 14699072]; NOG [PMID 27188386].
EDN3 is affected by 17beta-estradiol [PMID 20660070]; 2,3,7,8-tetrachlorodibenzodioxine [PMID 21296121]; Arsenic [PMID 11134558]; Delta(9)-tetrahydrocannabinol [PMID 29691375]; L-ascorbic acid [PMID 16443354]; N(alpha)-methyl-L-tryptophan [PMID 31054353]; all-trans-retinoic acid [PMID 16443354]; benzo[a]pyrene [PMID 27901495]; butanal [PMID 26079696]; carbamazepine [PMID 25979313]; diazinon [PMID 22964155]; dorsomorphin [PMID 27188386]; hydroxyurea [PMID 15020278]; progesterone [PMID 20660070]; propanal [PMID 26079696]; quartz [PMID 27917503]; raloxifene hydrochloride [PMID 14699072]; silicon dioxide [PMID 25895662]; sodium arsenite [PMID 29301061]; valproic acid [PMID 24383497, 26272509, 27188386].